SLC2A4RG (Homo sapiens): relations recorded in Comparative Toxicogenomics Database
Gene-to-gene relations here were derived automatically, often by joining two papers through a shared chemical. They need not mean that one gene acts on the other.

SLC2A4RG has its expression controlled by INS [PMID 28628672].
SLC2A4RG is affected by 3-isobutyl-1-methyl-7H-xanthine [PMID 28628672]; Copper [PMID 20971185]; Enterolactone [PMID 19167446]; N(alpha)-methyl-L-tryptophan [PMID 31054353]; all-trans-retinoic acid [PMID 23724009, 33167477]; benzo[a]pyrene [PMID 20106945, 26238291, 27901495]; bisphenol A [PMID 30903817]; bisphenol F [PMID 28628672]; cobalt dichloride [PMID 19376846]; copper(II) sulfate [PMID 19549813]; coumestrol [PMID 19167446]; cyclosporin A [PMID 20106945, 25562108]; dexamethasone [PMID 28628672]; diazinon [PMID 22964155]; doxorubicin [PMID 29803840]; geraniol [PMID 27683099]; hydrogen peroxide [PMID 20044591]; indometacin [PMID 28628672]; lead(0) [PMID 19921347]; menadione [PMID 20044591]; ozone [PMID 35430440]; rotenone [PMID 29955902]; sunitinib [PMID 31533062]; tamibarotene [PMID 17229644]; troglitazone [PMID 19140230].
SLC2A4RG is affected by valproic acid [PMID 23179753, 29154799].